FBXO11 (F-box protein 11)
Signalling relations curated in SPIKE. Organism: Homo sapiens.

Interacts with: GDI1 (Y2H) [PMID 17145710, 17353931]; NAE1 (Y2H) [PMID 17145710]; SKP1 (Y2H) [PMID 17145710]; RBX1 (Y2H) [PMID 17145710]; TKT (Y2H) [PMID 17145710]; TP53 (Y2H) [PMID 17145710]; PSMA6 (Y2H) [PMID 17145710, 17353931]; GXYLT1 (Y2H) [PMID 17145710, 17353931]; HSPE1 (Y2H) [PMID 17145710]; CUL1 (Y2H) [PMID 17145710]; TXN (Y2H) [PMID 17145710]; MIF (Y2H) [PMID 17145710, 17353931]; EFHD1 (Y2H) [PMID 17145710, 17353931]